Organism: Aspergillus flavus (strain ATCC MYA-384 / AF70)

Member: O-methylsterigmatocystin oxidoreductase, gene ordA, UniProt A0A0D9MRV9, EC 1.14.14.117
  8-O-methylsterigmatocystin + 2 reduced [NADPH--hemoprotein reductase] + 2 O2 = aflatoxin B1 + methanol + 2 oxidized [NADPH--hemoprotein reductase] + CO2 + H2O + 2 H(+) [RHEA:35759]
  8-O-methyldihydrosterigmatocystin + 2 reduced [NADPH--hemoprotein reductase] + 2 O2 = aflatoxin B2 + methanol + 2 oxidized [NADPH--hemoprotein reductase] + CO2 + H2O + 2 H(+) [RHEA:35763]
  Cofactors: heme
  Evidence for the pathway: by similarity

Pathway: aflatoxin biosynthesis (mycotoxin biosynthesis) in Aspergillus flavus (strain ATCC MYA-384 / AF70).
